Organism: Saccharomyces cerevisiae S288C
EC: 2.7.7.9

## Function
Plays a central role as a glucosyl donor in cellular metabolic pathways.

## Reactions catalysed
Glucose 1-phosphate + Uridine triphosphate + Hydrogen Ion => Uridine diphosphate glucose + UDP

Enzyme or complex: uridinephosphoglucose pyrophosphorylase (UGP1, UniProt P32861)